Organism: Escherichia coli K-12 MG1655
EC: 3.6.-.-
General function: xenobiotic metabolic process
Specific function: Exhibits a very high intrinsic GTPase hydrolysis rate. Involved in the addition of a carboxymethylaminomethyl (cmnm) group at the wobble position (U34) of certain tRNAs, forming tRNA-cmnm(5)s(2)U34.

Gene Ontology
Function: chaperone-mediated protein folding; cytoplasm; cytosol; GDP binding; GTP binding; GTPase activity; plasma membrane; potassium ion binding; response to pH; tRNA methylation; tRNA wobble uridine modification; xenobiotic metabolic process

Protein: tRNA modification GTPase MnmE (mnmE, b3706, UniProt P25522)